Transport in Mycoplasmoides pneumoniae M129
Subsystem of OptFlux repository model iJW145, a genome-scale metabolic model of Mycoplasmoides pneumoniae M129. It holds 72 reactions and 15 genes.
The model file names no subsystems; reactions are grouped by the subsystem or pathway that their identifiers have in BiGG, VMH, KEGG or MetaCyc, so a group may be only a fragment of its pathway.

1. ADEt2r (RR08870)
   Adenine [extra_organism] + H+ [extra_organism] ⇌ H+ [cytosol] + Adenine [cytosol]

2. glycerol transport via channel (RR08739)
   Glycerol [cytosol] ⇌ Glycerol [extra_organism]
   Genes: MPN043

3. CHLt2r (RR08868)
   H+ [extra_organism] + Choline [extra_organism] ⇌ Choline [cytosol] + H+ [cytosol]

4. FAtransp (RR09830)
   Fatty Acid (Mpn) [extra_organism] ⇌ Fatty Acid (Mpn) [cytosol]

5. cytidine transport in via proton symport, reversible (RR08860)
   H+ [extra_organism] + Cytidine [extra_organism] ⇌ H+ [cytosol] + Cytidine [cytosol]

6. CO2 transporter via diffusion (RR08672)
   CO2 [extra_organism] ⇌ CO2 [cytosol]

7. H2O2t (RR09789)
   H2O2 [extra_organism] ⇌ H2O2 [cytosol]

8. O2t (RR08670)
   Oxygen [extra_organism] ⇌ Oxygen [cytosol]

9. H2O transport via diffusion (RR08674)
   H2O [extra_organism] ⇌ H2O [cytosol]

10. URAt2r (RR08636)
   Uracil [extra_organism] + H+ [extra_organism] ⇌ Uracil [cytosol] + H+ [cytosol]

11. NH3 export (RR09841)
   NH3 [cytosol] ⇌ NH3 [extra_organism]

12. folate transporter (IR09815)
   Folic acid [extra_organism] → Folic acid [cytosol]

13. EX_pi(e) (IR09590)
   Orthophosphate [cytosol] → Orthophosphate [extra_organism]

14. DCYTt2 (IR08807)
   H+ [extra_organism] + Deoxycytidine [extra_organism] → Deoxycytidine [cytosol] + H+ [cytosol]

15. Ascorbate PTS (IR09773)
   2 H+ [cytosol] + Phosphoenolpyruvate [cytosol] + Ascorbate [extra_organism] → Pyruvate [cytosol] + L-ascorbate 6 phosphate [cytosol]
   Genes: MPN494 and MPN495 and MPN496

16. D-fructose transport via PEP:Pyr PTS (IR08829)
   Phosphoenolpyruvate [cytosol] + D-Fructose [extra_organism] → D-Fructose 1-phosphate [cytosol] + Pyruvate [cytosol]
   Genes: MPN078

17. Phosphatidylcholine ABC transporter (Mpn) (IR09860)
   ATP [cytosol] + Phosphatidylcholine (Mpn) [extra_organism] + H2O [cytosol] → Phosphatidylcholine (Mpn) [cytosol] + Orthophosphate [cytosol] + H+ [cytosol] + ADP [cytosol]

18. Lactate export (Mpn) (IR09886)
   H+ [cytosol] + (S)-Lactate [cytosol] → (S)-Lactate [extra_organism] + H+ [extra_organism]

19. homocysteine export (Mpn) (IR09865)
   L-Homocysteine [cytosol] → L-Homocysteine [extra_organism]

20. phosphate transport via ABC system (IR08824)
   Orthophosphate [extra_organism] + ATP [cytosol] + H2O [cytosol] → 2 Orthophosphate [cytosol] + H+ [cytosol] + ADP [cytosol]
   Genes: MPN609 and MPN610 and MPN611

21. riboflavin transporter (IR09818)
   Riboflavin [extra_organism] → Riboflavin [cytosol]

22. pantetheine transporter (IR09816)
   Pantetheine [extra_organism] → Pantetheine [cytosol]

23. Nicotinic acid uptake (IR08658)
   Nicotinate [extra_organism] → Nicotinate [cytosol]

24. doubling energy mpn (IR09881)
   25 ATP [cytosol] + Biomass [cytosol] + 25 H2O [cytosol] → Biomass [extra_organism] + 25 Orthophosphate [cytosol] + 25 H+ [cytosol] + 25 ADP [cytosol]

25. GLYC3Pabc (IR08849)
   ATP [cytosol] + sn-Glycerol 3-phosphate [extra_organism] + H2O [cytosol] → Orthophosphate [cytosol] + H+ [cytosol] + ADP [cytosol] + sn-Glycerol 3-phosphate [cytosol]
   Genes: MPN133 and MPN134 and MPN135 and MPN136

26. GUAt2 (IR08645)
   Guanine [extra_organism] + H+ [extra_organism] → H+ [cytosol] + Guanine [cytosol]

27. Thymine t2 (IR09855)
   Thymine [extra_organism] + H+ [extra_organism] → H+ [cytosol] + Thymine [cytosol]

28. thiamine transport via ABC system (IR08836)
   ATP [cytosol] + Thiamin [extra_organism] + H2O [cytosol] → Orthophosphate [cytosol] + H+ [cytosol] + ADP [cytosol] + Thiamin [cytosol]

29. Acetate export (Mpn) (IR09888)
   Acetate [cytosol] + H+ [cytosol] → H+ [extra_organism] + Acetate [extra_organism]

30. Ribose transporter (IR09811)
   D-Ribose [extra_organism] → D-Ribose [cytosol]
   Genes: MPN258 and MPN259 and MPN260

31. pyridoxal transporter (IR09817)
   Pyridoxal [extra_organism] → Pyridoxal [cytosol]

32. arginine/ornithine antiporter (RR08615)
   L-Arginine [extra_organism] + L-Ornithine [cytosol] ⇌ L-Arginine [cytosol] + L-Ornithine [extra_organism]

33. ARGt2r (R) (IR09923)
   L-Arginine [cytosol] + H+ [cytosol] → L-Arginine [extra_organism] + H+ [extra_organism]

34. ARGabc (IR08753)
   ATP [cytosol] + L-Arginine [extra_organism] + H2O [cytosol] → L-Arginine [cytosol] + Orthophosphate [cytosol] + H+ [cytosol] + ADP [cytosol]

35. CYSabc (IR08663)
   L-Cysteine [extra_organism] + ATP [cytosol] + H2O [cytosol] → L-Cysteine [cytosol] + Orthophosphate [cytosol] + H+ [cytosol] + ADP [cytosol]

36. CYSt2r (R) (IR09925)
   L-Cysteine [cytosol] + H+ [cytosol] → L-Cysteine [extra_organism] + H+ [extra_organism]

37. L-histidine reversible transport via proton symport (R) (IR08684)
   H+ [cytosol] + L-Histidine [cytosol] → L-Histidine [extra_organism] + H+ [extra_organism]

38. L-histidine transport via ABC system (IR08754)
   L-Histidine [extra_organism] + ATP [cytosol] + H2O [cytosol] → Orthophosphate [cytosol] + H+ [cytosol] + ADP [cytosol] + L-Histidine [cytosol]

39. ILEt2r (R) (IR08692)
   L-Isoleucine [cytosol] + H+ [cytosol] → L-Isoleucine [extra_organism] + H+ [extra_organism]

40. ILEabc (IR08767)
   L-Isoleucine [extra_organism] + ATP [cytosol] + H2O [cytosol] → L-Isoleucine [cytosol] + Orthophosphate [cytosol] + H+ [cytosol] + ADP [cytosol]

41. ASPt2 (R) (IR09924)
   H+ [cytosol] + L-Aspartate [cytosol] → L-Aspartate [extra_organism] + H+ [extra_organism]

42. ASPabc (IR08746)
   L-Aspartate [extra_organism] + ATP [cytosol] + H2O [cytosol] → Orthophosphate [cytosol] + H+ [cytosol] + ADP [cytosol] + L-Aspartate [cytosol]

43. PHEt2r (R) (IR08686)
   L-Phenylalanine [cytosol] + H+ [cytosol] → L-Phenylalanine [extra_organism] + H+ [extra_organism]

44. PHEabc (IR09959)
   L-Phenylalanine [extra_organism] + ATP [cytosol] + H2O [cytosol] → L-Phenylalanine [cytosol] + Orthophosphate [cytosol] + H+ [cytosol] + ADP [cytosol]

45. L-Serine transport via ABC System (IR09845)
   ATP [cytosol] + L-Serine [extra_organism] + H2O [cytosol] → L-Serine [cytosol] + Orthophosphate [cytosol] + H+ [cytosol] + ADP [cytosol]

46. SERt2r (R) (IR08835)
   L-Serine [cytosol] + H+ [cytosol] → H+ [extra_organism] + L-Serine [extra_organism]

47. PROt2r (R) (IR08822)
   L-Proline [cytosol] + H+ [cytosol] → L-Proline [extra_organism] + H+ [extra_organism]

48. L-proline transport via ABC system (IR08823)
   L-Proline [extra_organism] + ATP [cytosol] + H2O [cytosol] → L-Proline [cytosol] + Orthophosphate [cytosol] + H+ [cytosol] + ADP [cytosol]

49. L-lysine transport via ABC system (IR08755)
   L-Lysine [extra_organism] + ATP [cytosol] + H2O [cytosol] → Orthophosphate [cytosol] + L-Lysine [cytosol] + H+ [cytosol] + ADP [cytosol]

50. LYSt2r (R) (IR08779)
   L-Lysine [cytosol] + H+ [cytosol] → L-Lysine [extra_organism] + H+ [extra_organism]

51. GLUt2r (R) (IR08750)
   H+ [cytosol] + L-Glutamate [cytosol] → L-Glutamate [extra_organism] + H+ [extra_organism]

52. GLUabc (IR08747)
   ATP [cytosol] + L-Glutamate [extra_organism] + H2O [cytosol] → Orthophosphate [cytosol] + H+ [cytosol] + ADP [cytosol] + L-Glutamate [cytosol]

53. L-asparagine reversible transport via proton symport (R) (IR08661)
   H+ [cytosol] + L-Asparagine [cytosol] → H+ [extra_organism] + L-Asparagine [extra_organism]

54. L-asparagine transport via ABC system (IR08659)
   ATP [cytosol] + L-Asparagine [extra_organism] + H2O [cytosol] → Orthophosphate [cytosol] + H+ [cytosol] + ADP [cytosol] + L-Asparagine [cytosol]

55. glycine reversible transport via proton symport (R) (IR08707)
   H+ [cytosol] + Glycine [cytosol] → Glycine [extra_organism] + H+ [extra_organism]

56. glycine transport via ABC system (IR09960)
   Glycine [extra_organism] + ATP [cytosol] + H2O [cytosol] → Orthophosphate [cytosol] + H+ [cytosol] + ADP [cytosol] + Glycine [cytosol]

57. THRabc (IR08768)
   L-Threonine [extra_organism] + ATP [cytosol] + H2O [cytosol] → Orthophosphate [cytosol] + H+ [cytosol] + ADP [cytosol] + L-Threonine [cytosol]

58. THRt2r (R) (IR08842)
   H+ [cytosol] + L-Threonine [cytosol] → L-Threonine [extra_organism] + H+ [extra_organism]

59. TYRabc (IR09958)
   L-Tyrosine [extra_organism] + ATP [cytosol] + H2O [cytosol] → Orthophosphate [cytosol] + H+ [cytosol] + L-Tyrosine [cytosol] + ADP [cytosol]

60. L-tyrosine reversible transport via proton symport (R) (IR08848)
   H+ [cytosol] + L-Tyrosine [cytosol] → L-Tyrosine [extra_organism] + H+ [extra_organism]

61. TRPabc (IR09957)
   ATP [cytosol] + L-Tryptophan [extra_organism] + H2O [cytosol] → L-Tryptophan [cytosol] + Orthophosphate [cytosol] + H+ [cytosol] + ADP [cytosol]

62. L-tryptophan reversible transport via proton symport (R) (IR08844)
   L-Tryptophan [cytosol] + H+ [cytosol] → L-Tryptophan [extra_organism] + H+ [extra_organism]

63. LEUabc (IR08771)
   ATP [cytosol] + L-Leucine [extra_organism] + H2O [cytosol] → Orthophosphate [cytosol] + H+ [cytosol] + ADP [cytosol] + L-Leucine [cytosol]

64. L-leucine reversible transport via proton symport (R) (IR08688)
   H+ [cytosol] + L-Leucine [cytosol] → H+ [extra_organism] + L-Leucine [extra_organism]

65. ALAt2r (R) (IR08635)
   H+ [cytosol] + L-Alanine [cytosol] → L-Alanine [extra_organism] + H+ [extra_organism]

66. L-alanine transport via ABC system (IR08769)
   L-Alanine [extra_organism] + ATP [cytosol] + H2O [cytosol] → Orthophosphate [cytosol] + H+ [cytosol] + L-Alanine [cytosol] + ADP [cytosol]

67. L-glutamine transport via ABC system (IR08738)
   L-Glutamine [extra_organism] + ATP [cytosol] + H2O [cytosol] → Orthophosphate [cytosol] + H+ [cytosol] + ADP [cytosol] + L-Glutamine [cytosol]

68. GLNt2 (R) (IR09926)
   H+ [cytosol] + L-Glutamine [cytosol] → L-Glutamine [extra_organism] + H+ [extra_organism]

69. L-methionine transport via ABC system (IR08789)
   L-Methionine [extra_organism] + ATP [cytosol] + H2O [cytosol] → Orthophosphate [cytosol] + H+ [cytosol] + L-Methionine [cytosol] + ADP [cytosol]

70. MET2t (R) (IR09927)
   L-Methionine [cytosol] + H+ [cytosol] → L-Methionine [extra_organism] + H+ [extra_organism]

71. VALabc (IR08770)
   ATP [cytosol] + L-Valine [extra_organism] + H2O [cytosol] → Orthophosphate [cytosol] + H+ [cytosol] + L-Valine [cytosol] + ADP [cytosol]

72. VALt2r (R) (IR08690)
   H+ [cytosol] + L-Valine [cytosol] → H+ [extra_organism] + L-Valine [extra_organism]

Genes: MPN043, MPN494, MPN495, MPN496, MPN078, MPN609, MPN610, MPN611, MPN133, MPN134, MPN135, MPN136, MPN258, MPN259, MPN260